Pathway figure: Pathways Involved in Ovarian Epithelial Cancer
Paper: Identification of Genes and Pathways Involved in Ovarian Epithelial Cancer by Bioinformatics Analysis. Yun Zhou, et al. J Cancer. 2018;9(17):3016-3022. PMC6134813, F4
Possible Homo sapiens genes, matched automatically to the figure's text: ASPM, APLNR, PTGER3, CNR1, SPC25, CDCA8, CXCL9, PDYN, SKA1, CENPE, NPW, CXCL10, EXO1, NUF2, CXCL11, GRM7, FOXM1, GPR17, NCAPH, CXCL13, GNGT1, MCM10

Caption: Two most significant k-clique modules in the PPI network. (A) Module 1 consisted of 12 nodes and 66 edges, which are mainly associated with G-protein coupled receptor signaling pathway, CXCR3 chemokine receptor binding and CXC chemokine; (B) Module 2 consisted of 10 nodes and 45 edges, which are mainly associated with mitotic cell cycle process, nuclear division and chromosome segregation. Genes in red represent as upregulation and genes in green represent as downregulation.
